Transport, Outer Membrane in Escherichia coli UTI89
Subsystem of iUTI89_1310, a genome-scale metabolic model of Escherichia coli UTI89. It holds 46 reactions and 24 genes.

reaction | equation | compartment | EC | gene rule | PMID
1,4-alpha-D-glucan transport via diffusion (extracellular to periplasm) irreversible | 1,4-alpha-D-glucan [extracellular space] => 1,4-alpha-D-glucan [periplasm] | several | 2.4.1.161 | lamB | -
N-acetylneuraminate transport via diffusion (extracellular to periplasm) | N-Acetylneuraminate [extracellular space] <=> N-Acetylneuraminate [periplasm] | several | - | yjhA or ompF or ompC | -
Adenosine transport via diffusion (extracellular to periplasm) | Adenosine [extracellular space] <=> Adenosine [periplasm] | several | - | tsx | -
Adenosylcobalimin transport via ton system (extermal) | Adenosylcobalamin [extracellular space] + H+ [periplasm] => Adenosylcobalamin [periplasm] + H+ [cytosol] | several | - | btuB and (tonB and exbD and exbB) | -
Aerobactin secretion (to extracellular) | Aerobactin minus Fe3 [periplasm] + H+ [periplasm] => Aerobactin minus Fe3 [extracellular space] + H+ [cytosol] | several | - | - | -
Aerobactin transport via ton system (extracellular) | Aerobactin [extracellular space] + H+ [periplasm] => Aerobactin [periplasm] + H+ [cytosol] | several | - | - | -
Cobinamide transport via ton system (extermal) | Cobinamide [extracellular space] + H+ [periplasm] => Cobinamide [periplasm] + H+ [cytosol] | several | - | btuB and (tonB and exbD and exbB) | -
Cob(1)alamin transport via ton system (extermal) | Cob(I)alamin [extracellular space] + H+ [periplasm] => Cob(I)alamin [periplasm] + H+ [cytosol] | several | - | btuB and (tonB and exbD and exbB) | -
Chloramphenicol transport via TolC system | Chloramphenicol [periplasm] + H+ [periplasm] => Chloramphenicol [extracellular space] + H+ [cytosol] | several | - | acrA and acrD and tolC | -
Copper transport out via proton antiport | Cu+ [cytosol] + H+ [extracellular space] => Cu+ [extracellular space] + H+ [cytosol] | several | - | cusC and ylcC and UTI89_C0574 and cusA | -
Deoxyadenosine transport via diffusion (extracellular to periplasm) | Deoxyadenosine [extracellular space] <=> Deoxyadenosine [periplasm] | several | - | tsx | -
Deoxycytidine transport via diffusion (extracellular to periplasm) | Deoxycytidine [extracellular space] <=> Deoxycytidine [periplasm] | several | - | tsx | -
Fatty acid (dodecanoate) transport via facilitated irreversible diffusion (extracellular to periplasm) | Dodecanoate (n-C12:0) [extracellular space] => Dodecanoate (n-C12:0) [periplasm] | several | - | fadL | -
Coprogen transport via ton system (extracellular) | Coprogen [extracellular space] + H+ [periplasm] => Coprogen [periplasm] + H+ [cytosol] | several | - | fhuE and (tonB and exbD and exbB) | -
Doxorubicin transport via TolC system | Doxorubicin [periplasm] + H+ [periplasm] => Doxorubicin [extracellular space] + H+ [cytosol] | several | - | acrA and acrD and tolC | -
Deoxyuridine transport via diffusion (extracellular to periplasm) | Deoxyuridine [extracellular space] <=> Deoxyuridine [periplasm] | several | - | tsx | -
Fe(III)hydroxamine transport via ton system (extracellular) | Fe(III)hydroxamate [extracellular space] + H+ [periplasm] => Fe(III)hydroxamate [periplasm] + H+ [cytosol] | several | - | fhuA and (tonB and exbD and exbB) | -
Ferrichrome transport via ton system (extracellular) | Ferrichrome [extracellular space] + H+ [periplasm] => Ferrichrome [periplasm] + H+ [cytosol] | several | - | fhuA and (tonB and exbD and exbB) | -
Fe-enterobactin transport via ton system (extracellular) | Fe-enterobactin [extracellular space] + H+ [periplasm] => Fe-enterobactin [periplasm] + H+ [cytosol] | several | - | fepA and (tonB and exbD and exbB) | -
Ferric 2,3-dihydroxybenzoylserine transport via ton system (extracellular) | Ferric 2,3-dihydroxybenzoylserine [extracellular space] + H+ [periplasm] => Ferric 2,3-dihydroxybenzoylserine [periplasm] + H+ [cytosol] | several | - | (ybiL and (tonB and exbD and exbB)) or (cirA and (tonB and exbD and exbB)) | -
Ferroxamine transport via ton system (extracellular) | Generic ferrioxamine-Fe-III [extracellular space] + H+ [periplasm] => Generic ferrioxamine-Fe-III [periplasm] + H+ [cytosol] | several | - | fhuA and (tonB and exbD and exbB) | -
Fusidic acid transport via TolC system | Fusidic acid [periplasm] + H+ [periplasm] => Fusidic acid [extracellular space] + H+ [cytosol] | several | - | acrA and acrD and tolC | -
Guanine transport via diffusion (extracellular to periplasm) | Guanine [extracellular space] <=> Guanine [periplasm] | several | - | tsx | -
Glucose transport via diffusion (extracellular to periplasm) | D-Glucose [extracellular space] => D-Glucose [periplasm] | several | - | lamB | -
Hexadecanoate transport via facilitated irreversible diffusion (extracellular to periplasm) | Hexadecanoate (n-C16:0) [extracellular space] => Hexadecanoate (n-C16:0) [periplasm] | several | - | fadL | -
Hexadecenoate transport via facilitated irreversible diffusion (extracellular to periplasm) | Hexadecenoate (n-C16:1) [extracellular space] => Hexadecenoate (n-C16:1) [periplasm] | several | - | fadL | -
Inosine transport via diffusion (extracellular to periplasm) | Inosine [extracellular space] <=> Inosine [periplasm] | several | - | tsx | -
MaltoseMaltotriose transport via diffusion (extracellular to periplasm) irreversible | Maltose [extracellular space] => Maltose [periplasm] | several | - | lamB | -
Maltohexaose transport via diffusion (extracellular to periplasm) irreversible | Maltohexaose [extracellular space] => Maltohexaose [periplasm] | several | - | lamB | -
MaltopentaoseMaltotriose transport via diffusion (extracellular to periplasm) irreversible | Maltopentaose [extracellular space] => Maltopentaose [periplasm] | several | - | lamB | -
Maltotriose transport via diffusion (extracellular to periplasm) irreversible | Maltotriose [extracellular space] => Maltotriose [periplasm] | several | - | lamB | -
MaltotetraoseMaltotriose transport via diffusion (extracellular to periplasm) irreversible | Maltotetraose [extracellular space] => Maltotetraose [periplasm] | several | - | lamB | -
Minocycline transport via TolC system | H+ [periplasm] + Minocycline [periplasm] => H+ [cytosol] + Minocycline [extracellular space] | several | - | acrA and acrD and tolC | -
Myo-inositol phosphate transport via diffusion (extracellular to periplasm) | Myo-Inositol hexakisphosphate [extracellular space] => Myo-Inositol hexakisphosphate [periplasm] | several | - | - | -
Octadecanoate transport via facilitated irreversible diffusion (extracellular to periplasm) | Octadecanoate (n-C18:0) [extracellular space] => Octadecanoate (n-C18:0) [periplasm] | several | - | fadL | -
Octadecenoate (n-C18:1) transport via facilitated irreversible diffusion (extracellular to periplasm) | Octadecenoate (n-C18:1) [extracellular space] => Octadecenoate (n-C18:1) [periplasm] | several | - | fadL | -
Protoheme transport irreversible out via diffusion (periplasm to extracellular) | Protoheme [periplasm] => Protoheme [extracellular space] | several | - | - | -
Tetradecanoate transport via facilitated irreversible diffusion (extracellular to periplasm) | Tetradecanoate (n-C14:0) [extracellular space] => Tetradecanoate (n-C14:0) [periplasm] | several | - | fadL | -
Tetradecenoate transport via facilitated irreversible diffusion (extracellular to periplasm) | Tetradecenoate (n-C14:1) [extracellular space] => Tetradecenoate (n-C14:1) [periplasm] | several | - | fadL | -
Tetracycline transport via TolC system | H+ [periplasm] + Tetracycline [periplasm] => H+ [cytosol] + Tetracycline [extracellular space] | several | - | acrA and acrD and tolC | -
Uridine transport via diffusion (extracellular to periplasm) | Uridine [extracellular space] <=> Uridine [periplasm] | several | - | tsx | -
4-hydroxyphenylacetate transport via diffusion (extracellular to periplasm) | 4-Hydroxyphenylacetate [extracellular space] <=> 4-Hydroxyphenylacetate [periplasm] | several | - | phoE or ompF or ompN or ompC | -
Novobiocin transport via diffusion (extracellular to periplasm) | Novobiocin [extracellular space] <=> Novobiocin [periplasm] | several | - | none (spontaneous) | -
Novobiocin transport via TolC system | H+ [periplasm] + Novobiocin [periplasm] => H+ [cytosol] + Novobiocin [extracellular space] | several | - | acrA and acrD and tolC | -
Rifampin transport via diffusion (extracellular to periplasm) | Rifampin [extracellular space] <=> Rifampin [periplasm] | several | - | none (spontaneous) | -
Rifampin transport via TolC system | H+ [periplasm] + Rifampin [periplasm] => H+ [cytosol] + Rifampin [extracellular space] | several | - | acrA and acrD and tolC | -